CTIP2 and lipid metabolism: regulation in skin development and associated diseases
CTIP2 and lipid metabolism: regulation in skin development and associated diseases. Nilika Bhattacharya, et al. Expert Rev Proteomics. ;18(11):1009-1017. PMC9119322, F1

Hypothetical scheme representing multiple mechanisms of CTIP2-mediated transcriptional repression. The top panel shows three potential mechanisms of action of CTIP2 as a transcriptional repressor. ‘A’ signifies binding of the CTIP2 to an auxiliary DNA-binding domain inhibiting the recruitment of activator and subsequent transcriptional complex formation connected to open chromatin structure. ‘B’ represents direct binding of the CTIP2 to a GC-rich promoter, thereby blocking the accessibility of the RNA polymerase II to the target gene promoter bringing repression to effect. ‘C’ illustrates an alternative pathway of CTIP2 binding to a response element on the DNA and disrupting the formation of open chromatin complex formation typically encompassing activator, mediator, and RNA polymerase II. The bottom panel shows unrestricted transcriptional progression in the absence of CTIP2 by enabling formation of open chromatin structure and recruitment of transcriptional complex on the target gene promoters to facilitate transcription.
